An enzyme

Reaction
  naphthalene + NADH + H+ + O2 = (1R,2S)-1,2-dihydronaphthalene-1,2-diol + NAD+

Reactions in KEGG
  Fluorene + Oxygen + NADH + H+ <=> Fluoren-9-ol + NAD+ + H2O (R05422)
  Fluorene + Oxygen + NADH + H+ <=> (+)-(3S,4R)-cis-3,4-Dihydroxy-3,4-dihydrofluorene + NAD+ (R05423)
  Ethylbenzene <=> Styrene + 2 H+ (R05424)
  Ethylbenzene + Oxygen + NADH + H+ <=> (S)-1-Phenylethanol + NAD+ + H2O (R05425)
  (S)-1-Phenylethanol + Oxygen + NADH + H+ <=> Acetophenone + NAD+ + 2 H2O (R05426)
  2 Acetophenone + Oxygen <=> 2 2-Hydroxyacetophenone (R05427)
  1-Methylnaphthalene + Oxygen + NADH + H+ <=> cis-1,2-Dihydroxy-1,2-dihydro-8-methylnaphthalene + NAD+ (R06909)
  (2-Naphthyl)methanol + Oxygen + NADH + H+ <=> cis-1,2-Dihydroxy-1,2-dihydro-7-hydroxymethylnaphthalene + NAD+ (R06930)
  2-Methylnaphthalene + Oxygen + NADH + H+ <=> cis-1,2-Dihydroxy-1,2-dihydro-7-methylnaphthalene + NAD+ (R06937)
  Anthracene + Oxygen + NADH + H+ <=> Anthracene-cis-1,2-dihydrodiol + NAD+ (R07704)
  Benzo[a]pyrene + Oxygen + NADH + H+ <=> Benzo[a]pyrene-cis-9,10-dihydrodiol + NAD+ (R09159)
  Naphthalene + Oxygen + NADH + H+ <=> cis-1,2-Dihydronaphthalene-1,2-diol + NAD+ (R02968)

Substrates
  naphthalene; NADH; H+; O2

Products
  (1R,2S)-1,2-dihydronaphthalene-1,2-diol; NAD+

Pathways
  Polycyclic aromatic hydrocarbon degradation (map00624)
  Naphthalene degradation (map00626)
  Ethylbenzene degradation (map00642)
  Metabolic pathways (map01100)
  Microbial metabolism in diverse environments (map01120)

The enzyme described above: naphthalene 1,2-dioxygenase
EC 1.14.12.12
Class: Oxidoreductases > Acting on paired donors, with incorporation or reduction of molecular oxygen > With NADH or NADPH as one donor, and incorporation of two atoms of oxygen into the other donor
Systematic name: naphthalene,NADH:oxygen oxidoreductase (1,2-hydroxylating)
Also called: naphthalene dioxygenase; naphthalene oxygenase; NDO

Comment
  This enzyme is a member of the ring-hydroxylating dioxygenase (RHD) family of bacterial enzymes that play a critical role in the degradation of aromatic compounds, such as polycyclic aromatic hydrocarbons [5]. This enzyme comprises a multicomponent system, containing a reductase that is an iron-sulfur flavoprotein (FAD; EC 1.18.1.3, ferredoxin---NAD+ reductase), an iron-sulfur oxygenase, and ferredoxin. Requires Fe2+.

Orthologs
  naphthalene 1,2-dioxygenase subunit beta (nahAd, ndoC, K14580)
  naphthalene 1,2-dioxygenase subunit alpha (nahAc, ndoB, K14579)

History
  EC 1.14.12.12 created 1992

References
  Ensley BD and Gibson DT. Naphthalene dioxygenase: purification and properties of a terminal oxygenase component. J Bacteriol 155:505-11 (1983) PMID:6874638
  Jeffrey AM et al. Initial reactions in the oxidation of naphthalene by Pseudomonas putida. Biochemistry 14:575-84 (1975) PMID:234247
  Kauppi B et al. Structure of an aromatic-ring-hydroxylating dioxygenase-naphthalene 1,2-dioxygenase. Structure 6:571-86 (1998) PMID:9634695
  Parales RE et al. Substrate specificity of naphthalene dioxygenase: effect of specific amino acids at the active site of the enzyme. J Bacteriol 182:1641-9 (2000) PMID:10692370
  Jouanneau Y et al. Characterization of a naphthalene dioxygenase endowed with an exceptionally broad substrate specificity toward polycyclic aromatic hydrocarbons. Biochemistry 45:12380-91 (2006) PMID:17014090
